An enzyme

## Reaction
  CTP = 3',5'-cyclic CMP + diphosphate

## Reactions in KEGG
  CTP <=> 3',5'-Cyclic CMP + Diphosphate (R00574)

## Substrates
  CTP

## Products
  3',5'-cyclic CMP; diphosphate

## Pathways
  Pyrimidine metabolism (map00240)

This enzyme is cytidylate cyclase.
EC 4.6.1.6
Class: Lyases > Phosphorus-oxygen lyases > Phosphorus-oxygen lyases (only sub-subclass identified to date)
Systematic name: CTP diphosphate-lyase (cyclizing; 3',5'-cyclic-CMP-forming)
Also called: 3',5'-cyclic-CMP synthase; cytidylyl cyclase; cytidyl cyclase; CTP diphosphate-lyase (cyclizing); pycC (gene name) (ambiguous)

## Comment
  In bacteria and archaea the enzyme's product, cCMP, functions as a second messenger in bacterial immunity against viruses. The enzyme is synthesized following phage infection and activates immune effectors that execute an antiviral response.

## Orthologs
  cytidylate cyclase (pycC, K27604)

## History
  EC 4.6.1.6 created 1989

## References
  Cech SY and Ignarro LJ. Cytidine 3',5'-monophosphate (cyclic CMP) formation by homogenates of mouse liver. Biochem Biophys Res Commun 80:119-25 (1978) PMID:23778
  Newton RP et al. 3',5'-Cyclic UMP, -cyclic IMP, -cyclic TMP and related enzymes in mammalian tissues. Biochem Soc Trans 13:1134-1135 (1985)
  Tal N et al. Cyclic CMP and cyclic UMP mediate bacterial immunity against phages. Cell 184:5728-5739.e16 (2021) PMID:34644530
